The Metal-Organic Synthetic Transporter (MOST) Family (TC 2.B.30)

Transporter Classification Database family. Class 2: Electrochemical Potential-driven Transporters; subclass 2.B: Nonribosomally synthesized porters.

Kempf and Schmitzer 2017 presented the synthesis of two functionalized 2,4,7-triphenylbenzimidazole ligands and demonstrated the formation of their respective metal assemblies in phospholipid membranes. Anion transport experiments demonstrated the formation of metal-organic synthetic transporters (MOST) directly in phospholipid membranes. Formation of MOST in phospholipid membranes resulted in efficient architectures for chloride transport. The insertion of these ligands and the formation of their metal-organic assemblies in bacterial membranes was also demonstrated. The use of MOST made the membranes of resistant bacteria more permeable to antibiotics. A combination of MOST with tetracycline lowered the sensitivity of resistant bacteria to tetracycline by 60-fold (Kempf and Schmitzer 2017).